Citrinin
KEGG compound C16765

[Properties]
* Formula: C13H14O5
* Exact mass: 250.0841
* Mol weight: 250.25

[Classification]
* Natural toxins > Fungal toxins > Mycotoxins > Others

[Cross-references]
* CAS: 518-75-2
* PubChem: 96023289
* ChEBI: 48707
* KNApSAcK: C00029979
* NIKKAJI: J1.573C
